A KEGG ortholog group

Functional classification
KEGG Orthology (KO) > Not Included in Pathway or Brite > Unclassified: metabolism > Enzymes with EC numbers
Enzymes > 1. Oxidoreductases > 1.4  Acting on the CH-NH2 group of donors > 1.4.3  With oxygen as acceptor > 1.4.3.20  this ortholog

Name of this ortholog: L-lysine 6-oxidase
KEGG ortholog K17831
Symbol: lodA
EC: 1.4.3.20

Cross-references
GO: 0033736

References
Lucas-Elio P et al. The antimicrobial activity of marinocine, synthesized by Marinomonas mediterranea, is due to hydrogen peroxide generated by its lysine oxidase activity. J Bacteriol 188:2493-501 (2006) doi:10.1128/JB.188.7.2493-2501.2006
Gomez D et al. A novel type of lysine oxidase: L-lysine-epsilon-oxidase. Biochim Biophys Acta 1764:1577-85 (2006) doi:10.1016/j.bbapap.2006.08.014
